Reaction: 6-Hydroxyprotopine <=> Dihydrosanguinarine + 2 H2O
KEGG reaction R04701

Equation:
6-Hydroxyprotopine <=> Dihydrosanguinarine + 2 H2O

Compounds:
* H2O (C00001, H2O)
* 6-Hydroxyprotopine (C05190, C20H19NO6)
* Dihydrosanguinarine (C05191, C20H15NO4)

Substrate-product pairs:
* 6-Hydroxyprotopine / Dihydrosanguinarine (RC01954)

Pathways:
* Isoquinoline alkaloid biosynthesis (map00950)
* Metabolic pathways (map01100)
* Biosynthesis of secondary metabolites (map01110)

Modules:
* Sanguinarine biosynthesis, (S)-reticuline => sanguinarine (M00945)

Comment:
* spontaneous
